MNXR147311: lactoyl-CoA:propanoate CoA-transferase

Reaction: propanoate + lactoyl-CoA = propanoyl-CoA + (S)-lactate + 4 H(+)
Mass and charge balanced.
EC numbers: 2.8.3.1 (propionate CoA-transferase)

The same reaction in each source database:
- KEGG R01449 (lactoyl-CoA:propanoate CoA-transferase): Lactoyl-CoA + Propanoate <=> (S)-Lactate + Propanoyl-CoA
- VMH LACCOAT: Propanoyl-CoA + L-lactate => Propionate + Lactoyl-CoA
